A logical model

Compartments: extracellular; cytosol

Species
- stimulus [extracellular]: symbol S_1; fixed. Stimulatory node for the models from the paper [1].
- pertuzumab [extracellular]: symbol S_13; fixed. Drug pertuzumab
- erlotinib [extracellular]: symbol S_19; fixed. Drug erlotinib
- trastuzumab [extracellular]: symbol S_20; fixed. Drug trastuzumab
- ERBB3 [cytosol]: symbol S_2; initial 0; levels 0-1. v-erb-b2 erythroblastic leukemia viral oncogene homolog 3 (avian) Receptor tyrosine-protein kinase erbB-3
- PTEN [cytosol]: symbol S_3; initial 0; levels 0-1. PTEN = phosphatase and tensin homolog UniProt ID: P60484 Gene Name: PTEN Gene ID: 5
- FoxO1_3a [cytosol]: symbol S_4; initial 0; levels 0-1. FoxO1 mutant 3a UniProt ID: Q12778 Gene Name: FoxO1 Gene ID: 2308
- GSKa_b [cytosol]: symbol S_5; initial 0; levels 0-1
- p70S6K [cytosol]: symbol S_6; initial 0; levels 0-1. Ribosomal protein S6 kinase, 70kDa, polypeptide 1 UniProt ID: P23443
- p53 [cytosol]: symbol S_7; initial 0; levels 0-1. TP53 = tumor protein p53 UniProt ID: P04637 Gene Name: TP53 Gene ID: 7157
- cRAF [cytosol]: symbol S_8; initial 0; levels 0-1. RAF proto-oncogene serine/threonine-protein kinase aka proto-oncogene c-RAF UniProt ID: P04049
- Nfkb [cytosol]: symbol S_9; initial 0; levels 0-1. nuclear factor of kappa light polypeptide gene enhancer in B-cells 1 & RELA
- CyclinB1 [cytosol]: symbol S_10; initial 0; levels 0-1. G2/mitotic-specific cyclin-B1 UniProt ID: P14635
- BAX [cytosol]: symbol S_11; initial 0; levels 0-1. BAX represents BAX (or BAK) activation by insertion into the outer membrane of mitochondria and oligomerization [1]. BCL2-associated X protein [
- ERBB1 [cytosol]: symbol S_12; initial 0; levels 0-1. Epidermal growth factor receptor
- AKT [cytosol]: symbol S_14; initial 0; levels 0-1. v-akt murine thymoma viral oncogene homolog 1 [Homo sap
- TSC2 [cytosol]: symbol S_15; initial 0; levels 0-1
- RB [cytosol]: symbol S_16; initial 0; levels 0-1. Retinoblastoma 1 UniProt ID: P06400 Gene Name: RB1 Gene ID: 5925
- cJUN [cytosol]: symbol S_17; initial 0; levels 0-1. v-jun sarcoma virus 17 oncogene homolog UniProt ID: P05412 Gene Name: JUN Gene ID: 3725
- p38 [cytosol]: symbol S_18; initial 0; levels 0-1. MAPK11 = mitogen-activated protein kinase 11 UniProt ID: Q15759 Gene Name: MAPK11
- ERBB2 [cytosol]: symbol S_21; initial 0; levels 0-1. v-erb-b2 erythroblastic leukemia viral oncogene homolog 2, neuro/glioblastoma derived oncogene homolog (avian)
- CyclinD1 [cytosol]: symbol S_22; initial 0; levels 0-1
- PRAS [cytosol]: symbol S_23; initial 0; levels 0-1. Proline-rich AKT1 substrate 1 UniProt ID: Q96B36
- ERK1_2 [cytosol]: symbol S_24; initial 0; levels 0-1. Mitogen-activated protein kinase 3 (ERK1) UniProt ID: P27361 Gene Name: MAPK1 Gene ID: 55
- RPS6 [cytosol]: symbol S_25; initial 0; levels 0-1. 40S ribosomal protein S6 UniProt ID: P62753 Gene Name: RPS6 Gene ID: 6194

Logical rules
- ERBB3 [cytosol]: level 1 if S_1 = 1 and not (S_19 = 1 or S_14 = 1 or S_13 = 1) or S_2 = 1 and not (S_19 = 1 or S_14 = 1 or S_13 = 1); otherwise 0
   inputs: ERBB3 [cytosol] (activates), stimulus [extracellular] (activates), pertuzumab [extracellular] (inhibits), erlotinib [extracellular] (inhibits), AKT [cytosol] (inhibits)
   ERBB3 positively regulates itself [1]. Stimulus results in the activation of ErbB-3 [1]. The drug erlotinib inhibits ERBB3 [1, 2, 3]. The drug pertuzumab inhibits ERBB3 [1, 2, 4]. AKT inhibits ErbB3 [1].
- PTEN [cytosol]: level 1 if S_3 = 1 and not (S_5 = 1) or S_6 = 1 and not (S_5 = 1); otherwise 0
   inputs: p70S6K [cytosol] (activates), PTEN [cytosol] (activates), GSKa_b [cytosol] (inhibits)
   PTEN positively regulates itself [1]. p70S6K positively regulates PTEN [1]. GSK3a_b inhibits PTEN [1, 2].
- FoxO1_3a [cytosol]: level 1 if S_4 = 1 and not (S_14 = 1); otherwise 0
   inputs: FoxO1_3a [cytosol] (activates), AKT [cytosol] (inhibits)
   FoxO1_3a self-regulates [1]. AKT inhibits FoxO1_3a [1, 2, 3].
- GSKa_b [cytosol]: level 1 if S_7 = 1 or S_5 = 1; otherwise 0
   inputs: GSKa_b [cytosol] (activates), p53 [cytosol] (activates)
   GSK3a_b self-regulates [1]. p53 activates GSK3a_b [1, 2].
- p70S6K [cytosol]: level 1 if S_21 = 1 and not (S_23 = 1 or S_15 = 1) or S_6 = 1 and not (S_23 = 1 or S_15 = 1) or S_24 = 1 and not (S_23 = 1 or S_15 = 1); otherwise 0
   inputs: ERK1_2 [cytosol] (activates), p70S6K [cytosol] (activates), ERBB2 [cytosol] (activates), TSC2 [cytosol] (inhibits), PRAS [cytosol] (inhibits)
   p70s6k regulates itself [1]. ErbB2 activates p70S6K [1]. ERK1_2 positively regulates p70s6k [1, 2]. PRAS inhibits p70s6k [1, 3, 4]. TSC2 inhibits p70s6k [1, 5].
- p53 [cytosol]: level 1 if S_7 = 1 or S_10 = 1 or S_3 = 1 or S_16 = 1; otherwise 0
   inputs: RB [cytosol] (activates), CyclinB1 [cytosol] (activates), PTEN [cytosol] (activates), p53 [cytosol] (activates)
   p53 activates itself [1]. Cyclin B1 positively regulates p53 [1, 2]. PTEN a
- cRAF [cytosol]: level 1 if S_12 = 1 and not (S_24 = 1 or S_7 = 1) or S_21 = 1 and not (S_24 = 1 or S_7 = 1) or S_25 = 1 and not (S_24 = 1 or S_7 = 1) or S_8 = 1 and not (S_24 = 1 or S_7 = 1); otherwise 0
   inputs: ERK1_2 [cytosol] (inhibits), RPS6 [cytosol] (activates), ERBB2 [cytosol] (activates), cRAF [cytosol] (activates), ERBB1 [cytosol] (activates), p53 [cytosol] (inhibits)
   cRAF activates itself [1]. RPS6 positively regulates cRAF [1].
- Nfkb [cytosol]: level 1 if S_9 = 1 or S_2 = 1 or S_25 = 1; otherwise 0
   inputs: ERBB3 [cytosol] (activates), RPS6 [cytosol] (activates), Nfkb [cytosol] (activates)
   Nfkb positively regulates itself [1]. ErbB3 positively regulates Nfkb [1]. RPS6 positively regulates Nfkb [1].
- CyclinB1 [cytosol]: level 1 if S_6 = 1 and not (S_7 = 1) or S_10 = 1 and not (S_7 = 1); otherwise 0
   inputs: p70S6K [cytosol] (activates), CyclinB1 [cytosol] (activates), p53 [cytosol] (inhibits)
   Cyclin B1 self-activates [1]. p70S6K positively regulates CyclinB1 [1]. p53 inhibits CyclinB1 [1, 2].
- BAX [cytosol]: level 1 if S_12 = 1 or S_11 = 1; otherwise 0
   inputs: ERBB1 [cytosol] (activates), BAX [cytosol] (activates)
   BAX activates itself [1]. ErbB1 activates BAX [1]
- ERBB1 [cytosol]: level 1 if S_12 = 1 and not (S_19 = 1 or S_13 = 1) or S_1 = 1 and not (S_19 = 1 or S_13 = 1); otherwise 0
   inputs: stimulus [extracellular] (activates), pertuzumab [extracellular] (inhibits), ERBB1 [cytosol] (activates), erlotinib [extracellular] (inhibits)
   ERBB1 positively regulates itself [1]. Stimulus activates ERBB1 [1]. Erlotinib inhibits ERBB1 [1, 2]. Pertuzumab inhibits ERBB1 [1, 3, 4].
- AKT [cytosol]: level 1 if S_14 = 1 and not (S_3 = 1 or S_10 = 1) or S_2 = 1 and not (S_3 = 1 or S_10 = 1) or S_1 = 1 and not (S_3 = 1 or S_10 = 1) or S_12 = 1 and not (S_3 = 1 or S_10 = 1) or S_21 = 1 and not (S_3 = 1 or S_10 = 1); otherwise 0
   inputs: ERBB3 [cytosol] (activates), stimulus [extracellular] (activates), ERBB2 [cytosol] (activates), CyclinB1 [cytosol] (inhibits), ERBB1 [cytosol] (activates), PTEN [cytosol] (inhibits), AKT [cytosol] (activates)
   AKT self-activates itself [1]. Stimulus activates AKT [1]. ERBB dimers (1, 2, and 3) predominantly activate key regulators, AKT or ERK1_2 [1, 2, 3, 4, 5, 6, 7, 8, 9]. CyclinB1 inhibits AKT [1].
- TSC2 [cytosol]: level 1 if S_15 = 1 and not (S_5 = 1 or S_14 = 1 or S_24 = 1) or S_21 = 1 and not (S_5 = 1 or S_14 = 1 or S_24 = 1); otherwise 0
   inputs: ERK1_2 [cytosol] (inhibits), TSC2 [cytosol] (activates), ERBB2 [cytosol] (activates), GSKa_b [cytosol] (inhibits), AKT [cytosol] (inhibits)
   TSC2 positively regulates itself [1]. ErbB-2 activates TSC2 [1]. GSK3a_b inhibits TSC2 [1, 2]. AKT inhibits TSC2 [1, 2, 3]. ERK1_2 inhibits TSC2 [1, 4].
- RB [cytosol]: level 1 if S_21 = 1 and not (S_7 = 1 or S_15 = 1 or S_22 = 1) or S_16 = 1 and not (S_7 = 1 or S_15 = 1 or S_22 = 1); otherwise 0
   inputs: RB [cytosol] (activates), ERBB2 [cytosol] (activates), TSC2 [cytosol] (inhibits), p53 [cytosol] (inhibits), CyclinD1 [cytosol] (inhibits)
   RB activates itself [1]. ERBB2 activates RB [1]. p53 inhibits RB [1]. TSC inhibits RB [1]. CyclinD1 inhibits Rb [1, 2]. TSC inhibits RB [1].
- cJUN [cytosol]: level 1 if S_17 = 1 and not (S_5 = 1); otherwise 0
   inputs: cJUN [cytosol] (activates), GSKa_b [cytosol] (inhibits)
   cJUN activates itself [1]. GSK3a_b inhibits cJUN [1, 2].
- p38 [cytosol]: level 1 if S_14 = 1 or S_18 = 1; otherwise 0
   inputs: p38 [cytosol] (activates), AKT [cytosol] (activates)
   p38 positively regulates itself [1]. AKT positively regulates p38 [1, 2].
- ERBB2 [cytosol]: level 1 if S_11 = 1 and not (S_20 = 1 or S_19 = 1 or S_13 = 1) or S_1 = 1 and not (S_20 = 1 or S_19 = 1 or S_13 = 1) or S_21 = 1 and not (S_20 = 1 or S_19 = 1 or S_13 = 1); otherwise 0
   inputs: trastuzumab [extracellular] (inhibits), stimulus [extracellular] (activates), ERBB2 [cytosol] (activates), pertuzumab [extracellular] (inhibits), erlotinib [extracellular] (inhibits), BAX [cytosol] (activates)
   ERBB2 positively regulates itself [1]. BAX activates ERBB2 [1]. Stimulus positively regulates ERBB2 [1]. Erlotinib inhibits ERBB2 [1, 2, 3]. Pertuzumab inhibits ERBB2 [1, 4]. Trastuzumab inhibits ERBB2 [1, 4].
- CyclinD1 [cytosol]: level 1 if S_22 = 1 and not (S_5 = 1) or S_24 = 1 and not (S_5 = 1) or S_17 = 1 and not (S_5 = 1) or S_3 = 1 and not (S_5 = 1) or S_14 = 1 and not (S_5 = 1); otherwise 0
   inputs: cJUN [cytosol] (activates), ERK1_2 [cytosol] (activates), PTEN [cytosol] (activates), GSKa_b [cytosol] (inhibits), CyclinD1 [cytosol] (activates), AKT [cytosol] (activates)
   Cyclin D self-regulates [1]. PTEN activates CyclinD1 [1]. AKT activates CyclinD1 [1, 2, 3]. GSK3a_b activates CyclinD1 [1, 3]. ERK1_2 positively regulates CyclinD1 [1, 4]. CyclinD1 is positively regulated by cJUN [1, 5].
- PRAS [cytosol]: level 1 if S_2 = 1 and not (S_14 = 1) or S_23 = 1 and not (S_14 = 1); otherwise 0
   inputs: ERBB3 [cytosol] (activates), PRAS [cytosol] (activates), AKT [cytosol] (inhibits)
   PRAS positively regulates itself [1]. ErbB-3 activates PRAS [1]. AKT inhibits PRAS [1, 2].
- ERK1_2 [cytosol]: level 1 if S_8 = 1 or S_10 = 1 or S_24 = 1 or S_12 = 1; otherwise 0
   inputs: ERK1_2 [cytosol] (activates), cRAF [cytosol] (activates), CyclinB1 [cytosol] (activates), ERBB1 [cytosol] (activates)
   ERK1_2 self-regulates [1]. ERBB dimers predominantly activate key regulators, AKT or ERK1_2 [1].
- RPS6 [cytosol]: level 1 if S_25 = 1 or S_6 = 1; otherwise 0
   inputs: RPS6 [cytosol] (activates), p70S6K [cytosol] (activates)
   RPS6 activates itself [1]. p70s6k positively regulates RPS6 [1, 2].

This is SKBR3 Breast Cell Line Long-term ErbB Network (SBML model, repository sybila/biodivine-boolean-models).

Publication: PMID 24970389

Background Despite promising progress in targeted breast cancer therapy, drug resistance remains challenging. The monoclonal antibody drugs trastuzumab and pertuzumab as well as the small molecule inhibitor erlotinib were designed to prevent ErbB-2 and ErbB-1 receptor induced deregulated protein signalling, contributing to tumour progression. The oncogenic potential of ErbB receptors unfolds in case of overexpression or mutations. Dimerisation with other receptors allows to bypass pathway blockades. Our intention is to reconstruct the ErbB network to reveal resistance mechanisms. We used longitudinal proteomic data of ErbB receptors and downstream targets in the ErbB-2 amplified breast cancer cell lines BT474, SKBR3 and HCC1954 treated with erlotinib, trastuzumab or pertuzumab, alone or combined, up to 60 minutes and 30 hours, respectively. In a Boolean modelling approach, signalling networks were reconstructed based on these data in a cell line and time course specific manner, including prior literature knowledge. Finally, we simulated network response to inhibitor combinations to detect signalling nodes reflecting growth inhibition. Results The networks pointed to cell line specific activation patterns of the MAPK and PI3K pathway. In BT474, the PI3K signal route was favoured, while in SKBR3, novel edges highlighted MAPK signalling. In HCC1954, the inferred edges stimulated both pathways. For example, we uncovered feedback loops amplifying PI3K signalling, in line with the known trastuzumab resistance of this cell line. In the perturbation simulations on the short-term networks, we analysed ERK1/2, AKT and p70S6K. The results indicated a pathway specific drug response, driven by the type of growth factor stimulus. HCC1954 revealed an edgetic type of PIK3CA-mutation, contributing to trastuzumab inefficacy. Drug impact on the AKT and ERK1/2 signalling axes is mirrored by effects on RB and RPS6, relating to phenotypic events like cell growth or proliferation. Therefore, we additionally analysed RB and RPS6 in the long-term networks. Conclusions We derived protein interaction models for three breast cancer cell lines. Changes compared to the common reference network hint towards individual characteristics and potential drug resistance mechanisms. Simulation of perturbations were consistent with the experimental data, confirming our combined reverse and forward engineering approach as valuable for drug discovery and personalised medicine.